TRNA-queuosine biosynthesis in Escherichia coli (strain K12 / DH10B)

Class: tRNA modification

Member: S-adenosylmethionine:tRNA ribosyltransferase-isomerase, gene queA (ECDH10B_0361), UniProt B1XEZ3, EC 2.4.99.17
  7-aminomethyl-7-carbaguanosine(34) in tRNA + S-adenosyl-L-methionine = epoxyqueuosine(34) in tRNA + adenine + L-methionine + 2 H(+) [RHEA:32155]
  Location: Cytoplasm
  Function: Transfers and isomerizes the ribose moiety from AdoMet to the 7-aminomethyl group of 7-deazaguanine (preQ1-tRNA) to give epoxyqueuosine (oQ-tRNA).
  Evidence for the pathway: by sequence model
Member: NADPH-dependent 7-cyano-7-deazaguanine reductase, gene queF (ECDH10B_2963), UniProt B1XDK3, EC 1.7.1.13
  7-aminomethyl-7-carbaguanine + 2 NADP(+) = 7-cyano-7-carbaguanine + 2 NADPH + 3 H(+) [RHEA:13409]
  Location: Cytoplasm
  Function: Catalyzes the NADPH-dependent reduction of 7-cyano-7-deazaguanine (preQ0) to 7-aminomethyl-7-deazaguanine (preQ1).
  Evidence for the pathway: by sequence model
Member: Queuine tRNA-ribosyltransferase, gene tgt (ECDH10B_0362), UniProt B1XEZ4, EC 2.4.2.29
  7-aminomethyl-7-carbaguanine + guanosine(34) in tRNA = 7-aminomethyl-7-carbaguanosine(34) in tRNA + guanine [RHEA:24104]
  Cofactors: Zn(2+)
  Function: Catalyzes the base-exchange of a guanine (G) residue with the queuine precursor 7-aminomethyl-7-deazaguanine (PreQ1) at position 34 (anticodon wobble position) in tRNAs with GU(N) anticodons (tRNA-Asp, -Asn, -His and -Tyr). Catalysis occurs through a double-displacement mechanism. The nucleophile active site attacks the C1' of nucleotide 34 to detach the guanine base from the RNA, forming a covalent enzyme-RNA intermediate. The proton acceptor active site deprotonates the incoming PreQ1, allowing a nucleophilic attack on the C1' of the ribose to form the product. After dissociation, two additional enzymatic reactions on the tRNA convert PreQ1 to queuine (Q), resulting in the hypermodified nucleoside queuosine (7-(((4,5-cis-dihydroxy-2-cyclopenten-1-yl)amino)methyl)-7-deazaguanosine).
  Evidence for the pathway: by sequence model
